MNXR206212: reaction in the MetaNetX namespace

Reaction: 1-Docosahexenoylglycerophosphocholine (Delta 4, 7, 10, 13, 16, 19), Sn1-Lpc (22:6) (MNXM1560713) [side 1] + H(+) (MNXM1) [side 2] + ADP (MNXM40333) [side 2] + phosphate (MNXM9) [side 2] = 1-Docosahexenoylglycerophosphocholine (Delta 4, 7, 10, 13, 16, 19), Sn1-Lpc (22:6) (MNXM1560713) [side 2] + ATP (MNXM3) [side 2] + H2O (WATER) [side 2]
Mass and charge balanced. Transport between compartments.

The same reaction in each source database:
- VMH PCHLN225_HSABCt: Water [cytosol] + ATP [cytosol] + 1-Docosahexenoylglycerophosphocholine (Delta 4, 7, 10, 13, 16, 19), Sn1-Lpc (22:6) [cytosol] => h [cytosol] + ADP [cytosol] + hydrogenphosphate [cytosol] + 1-Docosahexenoylglycerophosphocholine (Delta 4, 7, 10, 13, 16, 19), Sn1-Lpc (22:6) [extracellular]
